GSK3beta inactivation leads to Repression of Gbx2 expression
Key event relationship 2485, AOP-Wiki
Upstream event: GSK3beta inactivation
Downstream event: Repression of Gbx2 expression

Taxa (evidence): zebra fish (high), human (high)
Life stages: All life stages (high)
Sex: Unspecific (high)

Part of:
- GSK3beta inactivation leading to increased mortality via defects in developing inner ear (AOP 410)

Description:
Wnt signaling is implicated in anteroposterior (AP) axis patterning and midbrain specification in both animal and human systems. GSK3 is a key enzyme mediating the canonical Wnt signaling. Inhibition of GSK3b (one of the isoforms of GSK3) leads to activation of canonical Wnt signal pathway (Grassilli et al., 2014). Gbx2 is one of the representative AP markers and is downregulated in activation of Wnt signal pathway (GSK3b inhibition) (Kim et al., 2018).

Biological plausibility:
- Zebrafish embryos were treated with chemical inhibitors or activators of various signaling pathways, such as the Wnt, FGF, retinoic acid (RA), HH, BMP, Nodal, and Notch pathways, from 14 hpf to 18 hpf, immediately before the advent of gbx2 expression in the telencephalon, and than gbx2 expression was examined in the telencephalon. In zebrafish embryos treated with BIO, a selective GSK3 inhibitor that activates Wnt signaling, gbx2 expression was specifically repressed in the telencephalon, but was unaffected or weakly activated in the isthmus and OV (Wang et al., 2018).
- Treatment of human ESC-derived NCPs with BIO (Gsk3b inhibitor) downregulated expression of GBX2 in dose dependent manner (Kim et al., 2018). Quantitative gene expression analysis following seven days of treatment revealed that the GBX2 expression decreased as the BIO concentration increased (Kim et al., 2018).
- To confirm whether the effect of BIO on midbrain specification was indeed through the activation of canonical Wnt signal, other small molecules that inhibit GSK3 were tested in different modes of action, such as 1- AKP and LiCl on human ESC-derived NPCs. LiCl treatment elicited similar gene expression patterns (decreased expression of GBX2) as BIO treatment, although the fold changes in gene expression were lower than those of the other inhibitors. These data support that midbrain-specific gene expression results from the activation of canonical Wnt signal via GSK3 inhibition (Kim et al., 2018).

Empirical evidence:
No Data.

Uncertainties and inconsistencies:
No Data.

Known modulating factors:
No Data.

Quantitative understanding:
No Data.

Response-response relationship:
No Data.

Time scale:
Gbx2 begins to express in telencephalon approximately 14-18hpf (Wang et al., 2018).

Feedback loops:
No Data.

Taxonomic applicability:
Evidence for this KER is provided for zebrafish (Wang et al., 2018) and humans (Grassilli et al., 2014; Kim et al., 2018).

References:
Grassilli, E. et al. (2014) ‘GSK3A is redundant with GSK3B in modulating drug resistance and chemotherapy-induced necroptosis’, PLoS ONE, 9(7), pp. 1–8. doi: 10.1371/journal.pone.0100947.
Kim, J. Y. et al. (2018) ‘Wnt signal activation induces midbrain specification through direct binding of the beta-catenin/TCF4 complex to the EN1 promoter in human pluripotent stem cells’, Experimental & Molecular Medicine, 50, p. 24. doi: 10.1038/s12276-018-0044-y.
Wang, Z. et al. (2018) ‘The role of gastrulation brain homeobox 2 (gbx2) in the development of the ventral telencephalon in zebrafish embryos’, Differentiation, 99(December 2017), pp. 28–40. doi: 10.1016/j.diff.2017.12.005.